MetaCyc pathway: purine nucleobases degradation II (anaerobic)

33 reactions in ModelSEED biochemistry, ordered through shared intermediates.

1. rxn00225 | ATP:acetate phosphotransferase | ATP + Acetate <=> ADP + Acetylphosphate | EC 2.7.2.1, 2.7.2.15; dG'0 3.2 +/- 0.4 kcal/mol (openTECR)
2. rxn00173 | acetyl-CoA:phosphate acetyltransferase | Phosphate + Acetyl-CoA <=> CoA + Acetylphosphate | EC 2.3.1.8; dG'0 2.9 +/- 0.2 kcal/mol (openTECR)
3. rxn00371 | Formate:NAD+ oxidoreductase | NAD + Formate <=> NADH + CO2 | EC 1.17.1.9, 1.2.1.2
4. rxn00692 | 5,10-Methylenetetrahydrofolate:glycine hydroxymethyltransferase | H2O + Glycine + 5-10-Methylenetetrahydrofolate <=> L-Serine + Tetrahydrofolate | EC 2.1.2.1; dG'0 1.5 +/- 0.2 kcal/mol (openTECR)
5. rxn00426 | L-Serine hydro-lyase | L-Serine <=> H2O + Dehydroalanine | EC 4.3.1.17
6. rxn41492 | unnamed reaction | Dehydroalanine <=> 2-iminopropanoate | dG'0 0.0 +/- 0.0 kcal/mol (eQuilibrator)
7. rxn00907 | 5,10-methylenetetrahydrofolate:NADP+ oxidoreductase | NADP + 5-10-Methylenetetrahydrofolate <=> NADPH + 5-10-Methenyltetrahydrofolate | EC 1.5.1.5; dG'0 1.2 +/- 0.0 kcal/mol (openTECR)
8. rxn01211 | 5,10-Methenyltetrahydrofolate 5-hydrolase (decyclizing) | H2O + 5-10-Methenyltetrahydrofolate <=> H+ + 10-Formyltetrahydrofolate | EC 3.5.4.9; dG'0 -0.4 +/- 1.3 kcal/mol (openTECR)
9. rxn00691 | 10-Formyltetrahydrofolate amidohydrolase | H2O + 10-Formyltetrahydrofolate => Formate + H+ + Tetrahydrofolate | EC 3.5.1.10; dG'0 -6.0 +/- 0.5 kcal/mol (eQuilibrator)
10. rxn01968 | 5-Formiminotetrahydrofolate:glycine N-formiminotransferase | Glycine + 5-Formiminotetrahydrofolate <=> Tetrahydrofolate + Formiminoglycine | EC 2.1.2.4; dG'0 -0.8 +/- 0.2 kcal/mol (openTECR)
11. rxn01225 | Guanine aminohydrolase | H2O + H+ + Guanine <=> NH3 + XAN | EC 3.5.4.3
12. rxn01522 | xanthine:NAD+ oxidoreductase | H2O + NAD + XAN <=> NADH + H+ + Urate | EC 1.1.1.204, 1.17.1.4
13. rxn02827 | R04026 | H2O + Imidazolone => Formiminoglycine | EC 3.5.2.-
14. rxn03234 | 4-aminoimidazole aminohydrolase | NH3 + Imidazolone => H2O + Aminoimidazole | EC 3.5.4.8
15. rxn20651 | pyruvate oxidoreductase | CoA + Pyruvate + Oxidized-ferredoxins <=> CO2 + Acetyl-CoA + H+ + Reduced-ferredoxins | EC 1.2.7.1
16. rxn25124 | RXN-8751.c | 3 H+ + 6,8-dihydroxypurine => H2O + HYXN
17. rxn25125 | RXN-8752.c | H2O + 6,8-dihydroxypurine => H+ + Urate
18. rxn25126 | RXN-8753.c | H2O + Purine => 3 H+ + 8-hydroxypurine
19. rxn25127 | RXN-8754.c | 2 H+ + 6,8-dihydroxypurine => H2O + 8-hydroxypurine | dG'0 6.5 +/- 0.5 kcal/mol (eQuilibrator)
20. rxn44493 | unnamed reaction | NH3 + Pyruvate => H2O + 2-iminopropanoate
21. rxn45876 | unnamed reaction | CoA + Pyruvate + 2 Oxidized-ferredoxins <=> CO2 + Acetyl-CoA + H+ + 2 Reduced-ferredoxins
22. rxn45959 | unnamed reaction | H2O + 2 NAD + H+ + 6,8-dihydroxypurine => 2 NADH + Urate
23. rxn47599 | unnamed reaction | NADP + METHYLENE-THF-GLU-N <=> NADPH + 5-10-METHENYL-THF-GLU-N | EC 1.5.1.5
24. rxn46254 | unnamed reaction | H2O + 5-10-METHENYL-THF-GLU-N <=> H+ + FORMYL-THF-GLU-N | EC 3.5.4.9
25. rxn48075 | 10-formyltetrahydrofolate amidohydrolase | H2O + FORMYL-THF-GLU-N <=> Formate + H+ + THF-GLU-N | EC 3.5.1.10
26. rxn48466 | unnamed reaction | L-Serine + THF-GLU-N <=> H2O + Glycine | EC 2.1.2.1
27. rxn47853 | unnamed reaction | H2O + Purine + Acceptor <=> 8-hydroxypurine + Donor-H2
28. rxn01543 | R02141 | H2O + XAN => H+ + 5-Ureido-4-imidazole carboxylate | EC 3.5.2.-
29. rxn03323 | R04857 | H2O + 2 H+ + 5-Ureido-4-imidazole carboxylate <=> CO2 + NH3 + 5-Amino-4-imidazole carboxylate | EC 3.5.3.-
30. rxn03235 | R04732 | H+ + 5-Amino-4-imidazole carboxylate => CO2 + Aminoimidazole | EC 4.1.1.-
31. rxn01654 | 5-Formiminotetrahydrofolate ammonia-lyase (cyclizing) | NH3 + 5-10-Methenyltetrahydrofolate => 2 H+ + 5-Formiminotetrahydrofolate | EC 4.3.1.4
32. rxn41061 | unnamed reaction | Glycine + 5-Formiminotetrahydrofolate <=> Formiminoglycine + THF-GLU-N | EC 2.1.2.4
33. rxn48027 | unnamed reaction | 2 H+ + 5-Formiminotetrahydrofolate <=> NH3 + 5-10-METHENYL-THF-GLU-N | EC 4.3.1.4

Classes: Purine Nucleotide Degradation; Nucleoside and Nucleotide Degradation; ; Generation of Precursor Metabolite and Energy; Degradation/Utilization/Assimilation

Contains: acetate and ATP formation from acetyl-CoA I; formate oxidation to CO2; glycine biosynthesis I; L-serine degradation; pyruvate fermentation to acetate I; pyruvate fermentation to acetate VII